Possible Homo sapiens genes, matched automatically to the figure's text: TLR1, TLR5, TLR6, TLR4, MYD88, TRAF6
Possible Mus musculus genes, matched automatically to the figure's text: Tlr1, Tlr5, Tlr6, Tlr4, Myd88, Traf6

Caption: NF-κB inflammation signaling pathway diagram.
Paper: Pharmacological Activity and Mechanism of Tanshinone IIA in Related Diseases. Rui Guo, et al. Drug Des Devel Ther. 2020;14:4735-4748. PMC7653026, F3
Pathway figure: NFKB inflammation signaling pathway diagram
